Reaction: p-Nitrophenyl-N-acetyl-beta-D-glucosaminide (MNXM163545) + GlcNAc-beta1->3Gal (MNXM164801) = GlcNAc-beta1->3Gal-beta1->4GlcNAc-beta-pNP (MNXM167807) + H2O (WATER)
Not balanced or not checked.
Compounds:
- p-Nitrophenyl-N-acetyl-beta-D-glucosaminide (MNXM163545; sabiorkM:24674), C14H18N2O8, charge 0, SMILES CC(O)=NC1C(OC2=CC=C([N+](=O)[O-])C=C2)OC(CO)C(O)C1O
- GlcNAc-beta1->3Gal (MNXM164801; sabiorkM:25352)
- GlcNAc-beta1->3Gal-beta1->4GlcNAc-beta-pNP (MNXM167807; sabiorkM:25334)
- H2O (WATER; mnx:WATER), H2O, charge 0, SMILES [H]O[H]

The same reaction in each source database:
- SABIO-RK: H2O + GlcNAc-beta1->3Gal-beta1->4GlcNAc-beta-pNP = p-Nitrophenyl-N-acetyl-beta-D-glucosaminide + GlcNAc-beta1->3Gal

Names: keratan-sulfate endo-1,4-beta-galactosidase
EC numbers: 3.2.1.103 (keratan-sulfate endo-1,4-beta-galactosidase)
Source identifiers: SABIO-RK 10415
MetaNetX MNXR129699
